Organism: Schizosaccharomyces pombe
Source: Gene Ontology annotations (PomBase)

Targets (1):
- gpx1 (SPBC32F12.03c), H2O2 scavenger glutathione peroxidase Gpx1: target of protein-disulfide reductase activity, genetic interaction, PMID 18162174

Protein: trx2
Regulator gene: SPBC12D12.07c, thioredoxin Trx2
